TNFRSF1B: innate immunity interactions
Curated in InnateDB. Organism: Homo sapiens.

- ASB3 interacts with TNFRSF1B (physical association). anti tag coimmunoprecipitation, kidney cell line, PMID 15899873; antibody array, kidney cell line, PMID 15899873; affinity chromatography technology, PMID 15899873
- BCL6 interacts with TNFRSF1B (transcriptional regulation; TNFRSF1B dna). chromatin immunoprecipitation assay, B cell, ascites, PMID 19965633
- BIRC2 interacts with TNFRSF1B (physical association). pull down, kidney cell line, PMID 9718306; anti tag coimmunoprecipitation, kidney cell line, PMID 8548810
- BMX interacts with TNFRSF1B (physical association). coimmunoprecipitation, endothelial cell, umbilical vein endothelial cell line, PMID 12370298
- Complex of 3 interactors (physical association). anti tag coimmunoprecipitation, kidney cell line, PMID 15899873
- Complex of 3 interactors (physical association). tandem affinity purification, embryonic kidney cell line, PMID 14743216; surface plasmon resonance, PMID 11448951; pull down, epithelial cell, cervical cancer cell line, PMID 19287455; affinity chromatography technology, PMID 15485837; affinity chromatography technology, PMID 14743216; solid phase assay, PMID 7852363
- KRT8 interacts with TNFRSF1B (physical association). pull down, PMID 10747083
- MAPKAP1 interacts with TNFRSF1B (physical association). coimmunoprecipitation, epithelial cell, cervical cancer cell line, PMID 18687895
- PKN1 interacts with TNFRSF1B (physical association). coimmunoprecipitation, epithelial cell, cervical cancer cell line, PMID 18429822; affinity chromatography technology, PMID 18429822
- TNFRSF1B interacts with Bmx (physical association). anti tag coimmunoprecipitation, endothelial cell, aorta endothelium, PMID 12370298
- TNFRSF1B interacts with TRAF2 (physical association). two hybrid, PMID 8069916; coimmunoprecipitation, epithelial cell, cervical cancer cell line, PMID 15572357; tandem affinity purification, PMID 14743216; affinity chromatography technology, PMID 14743216; affinity chromatography technology, PMID 18671942; affinity chromatography technology, PMID 8702708; affinity chromatography technology, PMID 11907088; affinity chromatography technology, PMID 8069916; affinity chromatography technology, PMID 9168896
- TNFRSF1B physically interacts with TRAF2 (physical interaction). gst pull down, PMID 8855313; affinity chromatography technology, fibroblast, kidney cell line, PMID 9168896; pull down, PMID 9162022; pull down, PMID 7639698; two hybrid, PMID 7639698; pull down, PMID 8710854; coimmunoprecipitation, PMID 8702708; two hybrid, PMID 8548810; two hybrid, PMID 8069916
- TRAF1 interacts with TNFRSF1B (physical association). two hybrid, PMID 8069916; coimmunoprecipitation, epithelial cell, cervical cancer cell line, PMID 18429822; affinity chromatography technology, PMID 7859281; affinity chromatography technology, PMID 9168896; affinity chromatography technology, PMID 18429822
- TRAF1 physically interacts with TNFRSF1B (physical interaction). affinity chromatography technology, fibroblast, kidney cell line, PMID 9168896; pull down, PMID 9162022; pull down, PMID 7859281; two hybrid, PMID 8069916